SNX20 (sorting nexin 20)
Signalling relations curated in SPIKE. Organism: Homo sapiens.

Interacts with: MAGEA11 (Y2H) [PMID 16189514]; KLHL12 (Y2H) [PMID 16189514]